Kat5 (MGI:MGI:1932051)
Organism: Mus musculus
Type: Gene Ontology causal activity model

Annotated activities:
- Kat5 acts causally upstream of or within positive regulation of transcription by RNA polymerase II (input Mme) [genetic interaction: PMID 15944124]
- Kat5 acts causally upstream of or within regulation of transcription by RNA polymerase II [direct assay: PMID 12464179]
- Kat5 has protein binding; input Pitx2 [physical interaction: PMID 12464179]
- Kat5 has protein binding; input 1700013H16Rik [physical interaction: PMID 23810942]
- Kat5 has protein binding [physical interaction: PMID 19176879]
- Kat5 has transcription coactivator activity [direct assay: PMID 12464179]
Other statements:
- Kat5 (part of transcription regulator complex) [direct assay: PMID 12464179]